Pathway figure: 1,25(OH)2D3 intracellular signalling pathway
Paper: Vitamin D3: a helpful immuno-modulator. Michelino Di Rosa, et al. Immunology. 2011 Oct;134(2):123-139. PMC3194221, F2
Automatic matches of the figure's words to Mus musculus gene names (unchecked): Vdr, Src, Rxra

Caption: 1,25(OH)2D3 intracellular signalling pathway. In response to 1,25(OH)2D treatment viramin D receptor (VDR) interacts with phosphoinositide 3 (PI3) -kinase, its downstream element Akt kinase and with Src kinase. The expression of VDR in the cells increases in response to 1,25(OH)2D3. It is unknown if VDR is translocated to the cell nucleus in response to 1,25(OH)2D, or if it is continuously shuttled between cytosol and nucleus or if 1,25(OH)2D traps it inside the nucleus. In the presence of 1,25(OH)2D3, VDR/RXR heterodimers can displace DNA-bound nuclear factor of activated T cells.
